A human signalling or metabolic network element (an asterisk marks a variant)

## Definition
(ATM,ATR) -> CHEK1/2 -| CDC25B/C -> (CCNB+CDK1)

## Steps
1. (ATM,ATR) activates CHEK1/2 (CHEK1, CHEK2).
2. CHEK1/2 inhibits CDC25B/C (CDC25B, CDC25C).
3. CDC25B/C activates (CCNB+CDK1) ((CCNB1, CCNB2, CCNB3)+CDK1).

## Genes
ATM; ATM serine/threonine kinase (GeneID 472)
ATR; ATR serine/threonine kinase (GeneID 545)
CHEK1; checkpoint kinase 1 (GeneID 1111)
CHEK2; checkpoint kinase 2 (GeneID 11200)
CDC25B; cell division cycle 25B (GeneID 994)
CDC25C; cell division cycle 25C (GeneID 995)
CCNB1; cyclin B1 (GeneID 891)
CCNB2; cyclin B2 (GeneID 9133)
CCNB3; cyclin B3 (GeneID 85417)
CDK1; cyclin dependent kinase 1 (GeneID 983)

The network described above: CDC25-Cell cycle G2/M
KEGG network element N00455, Homo sapiens
Type: Reference

## Network maps
Human immunodeficiency virus 1 (HIV-1) (nt06161)

## Pathways
Cell cycle (hsa04110)

## References
Rhind N and Russell P. Signaling pathways that regulate cell division. Cold Spring Harb Perspect Biol 4:a005942 (2012) doi:10.1101/cshperspect.a005942
Shaltiel IA et al. The same, only different - DNA damage checkpoints and their reversal throughout the cell cycle. J Cell Sci 128:607-20 (2015) doi:10.1242/jcs.163766
Biggar KK and Storey KB. Perspectives in cell cycle regulation: lessons from an anoxic vertebrate. Curr Genomics 10:573-84 (2009) doi:10.2174/138920209789503905
Wang Y et al. Centrosome-associated regulators of the G(2)/M checkpoint as targets for cancer therapy. Mol Cancer 8:8 (2009) doi:10.1186/1476-4598-8-8
